Fructose and mannose metabolism in an organism that the file does not name
Subsystem of Published model mus_musculus, a genome-scale metabolic model of an organism that the file does not name. It holds 25 reactions.
The model file names no subsystems; reactions are grouped by the subsystem or pathway that their identifiers have in BiGG, VMH, KEGG or MetaCyc, so a group may be only a fragment of its pathway.

1. D-Fructose 2-phosphate phosphatase
   H2O + beta-D-Fructose 2-phosphate -> beta-D-Fructose  (cytosol)

2. ATP:D-fructose 1-phosphotransferase
   ATP + beta-D-Fructose -> ADP + D-Fructose 1-phosphate  (cytosol)

3. D-Fructose 1-phosphate D-glyceraldehyde-3-phosphate-lyase
   D-Fructose 1-phosphate <-> Glycerone phosphate + D-Glyceraldehyde  (cytosol)

4. ATP:D-fructose 6-phosphotransferase
   ATP + beta-D-Fructose -> ADP + beta-D-Fructose 6-phosphate  (cytosol)

5. D-Mannose-6-phosphate ketol-isomerase
   D-Mannose 6-phosphate <-> beta-D-Fructose 6-phosphate  (cytosol)

6. ATP:D-fructose-6-phosphate 2-phosphotransferase
   ATP + beta-D-Fructose 6-phosphate -> ADP + beta-D-Fructose 2,6-bisphosphate  (cytosol)

7. D-Fructose-2,6-bisphosphate 2-phosphohydrolase
   H2O + beta-D-Fructose 2,6-bisphosphate -> beta-D-Fructose 6-phosphate  (cytosol)

8. D-Glucitol:NAD+ 2-oxidoreductase
   D-Sorbitol <-> NADH + H+ + beta-D-Fructose  (cytosol)

9. D-Fructose 2-phosphate phosphatase
   H2O_mt [cytosol] + beta-D-Fructose 2-phosphate_mt [mitochondria] -> Orthophosphate_mt [mitochondria] + beta-D-Fructose_mt [mitochondria]

10. [1,4-(N-Acetyl-beta-D-glucosaminyl)]n glycanohydrolase
   H2O -> N-Acetyl-D-glucosamine  (cytosol)

11. ATP:N-acetyl-D-glucosamine 6-phosphotransferase
   ATP + N-Acetyl-D-glucosamine -> ADP + N-Acetyl-D-glucosamine 6-phosphate  (cytosol)

12. N-Acyl-D-glucosamine 2-epimerase
   N-Acetyl-D-glucosamine <-> N-Acetyl-D-mannosamine  (cytosol)

13. N-Acetylneuraminate pyruvate-lyase
   N-Acetylneuraminate <-> Pyruvate + N-Acetyl-D-mannosamine  (cytosol)

14. ATP:D-glucose 6-phosphotransferase
   ATP + D-Mannose -> ADP + D-Mannose 6-phosphate  (cytosol)

15. D-Mannose 6-phosphate 1,6-phosphomutase
   D-Mannose 6-phosphate <-> D-Mannose 1-phosphate  (cytosol)

16. GDP:D-mannose-1-phosphate guanylyltransferase
   GDP + D-Mannose 1-phosphate <-> GDP-mannose  (cytosol)

17. R00887
   GDP-mannose + Mannan(n) -> GDP + Mannan(n+1)  (cytosol)

18. GDPmannose 4,6-hydro-lyase
   GDP-mannose -> H2O + GDP-4-dehydro-6-deoxy-D-mannose  (cytosol)

19. GDP-L-fucose:NADP+ 4-oxidoreductase (3,5-epimerizing)
   NADPH + H+ + GDP-4-dehydro-6-deoxy-D-mannose -> GDP-L-fucose  (cytosol)

20. GDPmannose:mannan 1,4-beta-D-mannosyltransferase
   GDP-mannose -> GDP  (cytosol)

21. alpha-D-Glucose:NADP+ 1-oxidoreductase
   D-Sorbitol <-> NADPH + H+ + alpha-D-Glucose  (cytosol)

22. D-Mannitol:NAD+ 2-oxidoreductase
   D-Glucosamine -> H2O  (cytosol)

23. ATP:6-deoxy-L-galactose 1-phosphotransferase
   ATP + 6-Deoxy-L-galactose -> ADP + L-Fucose 1-phosphate  (cytosol)

24. GTP:L-fucose-1-phosphate guanylyltransferase
   GTP + L-Fucose 1-phosphate -> Pyrophosphate + GDP-L-fucose  (cytosol)

25. rxn02313
   Sorbitol 6-phosphate <-> NADPH + H+ + Sorbose 1-phosphate  (cytosol)